Relations of Homo sapiens SHISA3 in Comparative Toxicogenomics Database, through Pathway Commons

SHISA3 is affected by 2,2',5,5'-tetrachlorobiphenyl [PMID 36804509]; 2,3,7,8-tetrachlorodibenzodioxine [PMID 27913140]; 5-aza-2'-deoxycytidine [PMID 23300844]; Arsenic [PMID 25304211]; Copper [PMID 20971185]; S-(1,2-dichlorovinyl)-L-cysteine [PMID 35811015]; aflatoxin B1 [PMID 27153756]; aldehyde [PMID 25014914]; all-trans-retinoic acid [PMID 23724009]; benzo[a]pyrene [PMID 27901495]; bisphenol A [PMID 31601247]; bisphenol F [PMID 33476716]; butanal [PMID 26079696]; cisplatin [PMID 23300844]; ethanol [PMID 23378141]; folic acid [PMID 23378141]; fulvestrant [PMID 31601247]; lipopolysaccharide [PMID 35811015]; malathion [PMID 37047231]; nickel atom [PMID 25583101]; pentanal [PMID 26079696]; permethrin [PMID 37047231]; propanal [PMID 26079696]; sodium arsenite [PMID 25879800, 37682722]; triclosan [PMID 30510588].
SHISA3 is affected by valproic acid [PMID 25979313, 27188386, 29154799]; zoledronic acid [PMID 24714768].